Reaction: 1-hydroxy S-ibuprofen (MNXM1091678) + UDP-alpha-D-glucuronate (MNXM1104890) = 1-hydroxy S-ibuprofen-glucuronide (MNXM1091679) + UDP (MNXM1102128)
Not balanced or not checked.
Compounds:
- 1-hydroxy S-ibuprofen (MNXM1091678; biggM:1hibup__S)
- UDP-alpha-D-glucuronate (MNXM1104890; chebi:58052), C15H19N2O18P2, charge -3, SMILES O=C1C=CN([C@@H]2O[C@H](COP(=O)([O-])OP(=O)([O-])O[C@H]3O[C@H](C(=O)[O-])[C@@H](O)[C@H](O)[C@H]3O)[C@@H](O)[C@H]2O)C(=O)N1
- 1-hydroxy S-ibuprofen-glucuronide (MNXM1091679; biggM:1hibupglu__S)
- UDP (MNXM1102128; chebi:58223), C9H11N2O12P2, charge -3, SMILES O=C1C=CN([C@@H]2O[C@H](COP(=O)([O-])OP(=O)([O-])[O-])[C@@H](O)[C@H]2O)C(=O)N1

The same reaction in each source database:
- BiGG: UDP C9H11N2O12P2 + 1-hydroxy S-ibuprofen-glucuronide = UDP-D-glucuronate + 1-hydroxy S-ibuprofen

Names: Glucuronidation of 1-hydroxy ibuprofen

Source identifiers: BiGG 1HIBUP_SGLUhep
MetaNetX MNXR153834
